Cad88C
Organism: Drosophila melanogaster

Ligands in cell-cell communication lists:
Cad88C: listed by FlyPhoneDB2; other; high rank; annotation